POU2F2 (Homo sapiens): relations recorded in Comparative Toxicogenomics Database
This database curates links between chemicals and genes. Its gene-to-gene pairs are inferred by rule, often only because both genes are linked to the same chemical, so the cited papers may not show a direct effect.

POU2F2 has its expression controlled by TGFB1 [PMID 30165855].
POU2F2 is affected by 17beta-estradiol [PMID 30165855]; 4,4'-sulfonyldiphenol [PMID 31601247]; BKM120 [PMID 36139627]; N(alpha)-methyl-L-tryptophan [PMID 31054353]; Omeprazole [PMID 30452898]; Zinc deficiency [PMID 18593933]; amosite asbestos [PMID 29626692]; aripiprazole [PMID 31476115]; benzo[a]pyrene [PMID 27901495, 35870112]; bisphenol F [PMID 31601247]; cisplatin [PMID 30452898]; crocidolite asbestos [PMID 29626692]; diazinon [PMID 22964155]; doxorubicin [PMID 29803840]; ethyl methanesulfonate [PMID 23649840]; formaldehyde [PMID 23649840, 28937961]; fulvestrant [PMID 31601247]; ionomycin [PMID 15477007, 25613284]; nickel atom [PMID 25583101]; ozone [PMID 31476115]; phorbol 13-acetate 12-myristate [PMID 15477007, 25613284]; pyrrolidine dithiocarbamate [PMID 15477007]; silicon dioxide [PMID 23806026]; sodium arsenite [PMID 12377979]; sotorasib [PMID 36139627].
POU2F2 is affected by trametinib [PMID 36139627]; valproic acid [PMID 29154799]; vorinostat [PMID 27188386].